Chlorophyllide a biosynthesis in an organism that the file does not name
Subsystem of OptFlux repository model iAK692, a genome-scale metabolic model of an organism that the file does not name. It holds 7 reactions and 9 genes.

1. SP0566, EC 6.6.1.1
   ATP + protoporphyrin IX + Mg2+ + H2O -> Mg-protoporphyrin + phosphate + ADP + 4 H+  (cytosol)
   Genes: SPLC1_S410640 or SPLC1_S033730 or SPLC1_S170480 or SPLC1_S201470

2. SP0567, EC 2.1.1.11
   Mg-protoporphyrin + S-adenosyl-L-methionine -> S-adenosyl-L-homocysteine + Mg-protoporphyrin-monomethyl-ester  (cytosol)
   Genes: SPLC1_S510760

3. SP0568, EC 1.14.13.81
   Mg-protoporphyrin-monomethyl-ester + NADPH + H+ + O2 -> 131-hydroxy-magnesium-protoporphyrin IX 13-monomethyl ester + NADP+ + H2O  (cytosol)
   Genes: SPLC1_S370610

4. SP0569, EC 1.14.13.81
   131-hydroxy-magnesium-protoporphyrin IX 13-monomethyl ester + NADPH + H+ + O2 -> 131-oxo-magnesium-protoporphyrin IX 13-monomethyl ester + NADP+ + 2 H2O  (cytosol)
   Genes: SPLC1_S370610

5. SP0570, EC 1.14.13.81
   131-oxo-magnesium-protoporphyrin IX 13-monomethyl ester + NADPH + H+ + O2 -> divinyl protochlorophyllide a + NADP+ + 2 H2O  (cytosol)
   Genes: SPLC1_S370610

6. SP0571, EC 1.18.-.-
   divinyl protochlorophyllide a + NADPH + H+ -> monovinyl protochlorophyllide a + NADP+  (cytosol)
   Genes: SPLC1_S340110 or SPLC1_S206830

7. SP0572, EC 1.3.1.33
   monovinyl protochlorophyllide a + NADPH + H+ -> NADP+ + chlorophyllide a  (cytosol)
   Genes: SPLC1_S531380

Genes: SPLC1_S410640, SPLC1_S033730, SPLC1_S170480, SPLC1_S201470, SPLC1_S510760, SPLC1_S370610, SPLC1_S340110, SPLC1_S206830, SPLC1_S531380